Organism: Escherichia coli
Category: Metabolite Pathway / Metabolic

## Description
Trehalose is a disaccharide made of two glucose molecules that can be used as a store of energy, as well as water retention and protection from freezing at low temperatures. In this pathway, glucose-6-phosphate from the galactose metabolism pathway combines with uridine diphosphate glucose to form alpha,alpha-trehalose 6-phosphate, as well as uridine 5’-diphosphate and a hydrogen ion as byroducts in a reaction catalyzed by alpha,alpha-trehalose-phosphate synthase [UDP-forming]. Following this, alpha,alpha-trehalose 6-phosphate is converted to alpha,alpha-trehalose following the hydrolytic cleavage of its phosphate group by trehalose-phosphate phosphatase. Alpha,alpha-trehalose can then function as energy stores until it is broken down as a part of the trehalose degradation pathway when needed.

## Reactions and transport
1. Uridine diphosphate glucose + Glucose 6-phosphate => Hydrogen Ion + Uridine 5'-diphosphate + α,α-Trehalose 6-phosphate; catalyst: Alpha,alpha-trehalose-phosphate synthase [UDP-forming] (otsA)
2. Water + α,α-Trehalose 6-phosphate => α,α-trehalose + Phosphate; catalyst: Trehalose-phosphate phosphatase (otsB)

## Linked pathways
Trehalose Degradation I (Low Osmolarity) (SMP0002109) via α,α-trehalose; Galactose Metabolism (SMP0000841)

## Proteins
Trehalose-phosphate phosphatase (otsB, P31678); Alpha,alpha-trehalose-phosphate synthase [UDP-forming] (otsA, P31677)

## Metabolites
Glucose 6-phosphate; Hydrogen Ion; Phosphate; Uridine 5'-diphosphate; Uridine diphosphate glucose; Water; α,α-Trehalose 6-phosphate; α,α-trehalose

## References
PMID 3131312, PMID 8391102, PMID 8045430, PMID 9097040, PMID 9278503, PMID 1310094

Pathway: Trehalose Biosynthesis I (SMP0002100, PW002088)